Automatic matches of the figure's words to Homo sapiens gene names (unchecked): APC, CD80, CD86, CD28, PTEN, STAT3, JAK1

Caption: A schematic representation illustrating the signaling molecules that regulate the PD-1/PD-L1 transcription. 1) Co-stimulation via CD28 in combination with the TCR modulates the activation of different cascades, for example, the Ras/MEK/ERK pathway and PI3K/AKT pathway, resulting in PD-1 transcriptional upregulation (). 2) Expression of PD-L1 of tumor cells is (i) mediated by oncogenic activation of signaling pathways and can also be (ii) regulated by inflammatory molecules produced by effector immune cells, i.e., T cell in the tumor microenvironment. AKT, protein kinase B; APC, antigen presenting cell; ERK, extracellular signal-regulated kinase; IFNGR, interferon-gamma receptor; IFN-γ, interferon-gamma; IRF-1, interferon regulatory factor-1; JAK, janus tyrosine kinase; MEK, mitogen-activated protein kinase; MHC, major histocompatibility complex; NF-κB, nuclear factor kappa-light-chain-enhancer of activated B cells; PD-1, programmed cell death protein 1; PD-L1, programmed death-ligand 1; PI3K, phosphatidylinositol-3 kinase, PKC8, protein kinase C; PTEN, phosphatase and tensin homolog; SHP2, src homology 2 phosphatase 2; STAT, signal transducer and activator of transcription, TCR, T cell receptor.
Paper: Treatment of advanced hepatocellular carcinoma: immunotherapy from checkpoint blockade to potential of cellular treatment. Elaine Hon-Lam Siu, et al. Transl Gastroenterol Hepatol. 2018;3:89. PMC6286919, F1
Pathway figure: Schematic representation illustrating the signaling molecules that regulate the PD-1/PD-L1 transcription
